# SPG7 protein (gene SPG7, UniProt A7E2Z6, BMDBP02438)

Organism: Bos taurus
Type: enzyme
General function: Posttranslational modification, protein turnover, chaperones

## Associated metabolites
Zinc